SLC29 family
Organism: Homo sapiens
Source: scConnect, family

Members (4):
- SLC29A1, SLC29A2, SLC29A3, SLC29A4